Sox2: innate immunity interactions
Curated in InnateDB. Organism: Mus musculus.

- Sox2 interacts with Ccnd2 (physical association; Ccnd2 dna). chromatin immunoprecipitation assay, squamous epithelial cell, squamous cell carcinoma cell, PMID 24909994
- Sox2 interacts with Cdkn2a (physical association; Cdkn2a dna). chromatin immunoprecipitation assay, squamous epithelial cell, squamous cell carcinoma cell, PMID 24909994
- Sox2 interacts with Chi3l3 (physical association; Chi3l3 dna). chromatin immunoprecipitation assay, squamous epithelial cell, squamous cell carcinoma cell, PMID 24909994
- Sox2 interacts with Enpp1 (physical association; Enpp1 dna). chromatin immunoprecipitation assay, squamous epithelial cell, squamous cell carcinoma cell, PMID 24909994
- Sox2 interacts with Flrt1 (physical association; Flrt1 dna). chromatin immunoprecipitation assay, squamous epithelial cell, squamous cell carcinoma cell, PMID 24909994
- Sox2 interacts with Hmga2 (physical association; Hmga2 dna). chromatin immunoprecipitation assay, squamous epithelial cell, squamous cell carcinoma cell, PMID 24909994
- Sox2 interacts with Igf2bp2 (physical association; Igf2bp2 dna). chromatin immunoprecipitation assay, squamous epithelial cell, squamous cell carcinoma cell, PMID 24909994
- Sox2 interacts with Lin28a (physical association; Lin28a dna). chromatin immunoprecipitation assay, squamous epithelial cell, squamous cell carcinoma cell, PMID 24909994
- Sox2 interacts with Mgll (physical association; Mgll dna). chromatin immunoprecipitation assay, squamous epithelial cell, squamous cell carcinoma cell, PMID 24909994
- Sox2 interacts with Msi2 (physical association; Msi2 dna). chromatin immunoprecipitation assay, squamous epithelial cell, squamous cell carcinoma cell, PMID 24909994
- Sox2 interacts with Myef2 (physical association; Myef2 dna). chromatin immunoprecipitation assay, squamous epithelial cell, squamous cell carcinoma cell, PMID 24909994
- Sox2 interacts with Pdpn (physical association; Pdpn dna). chromatin immunoprecipitation assay, squamous epithelial cell, squamous cell carcinoma cell, PMID 24909994
- Sox2 interacts with Prom1 (physical association; Prom1 dna). chromatin immunoprecipitation assay, squamous epithelial cell, squamous cell carcinoma cell, PMID 24909994
- Sox2 interacts with Pthlh (physical association; Pthlh dna). chromatin immunoprecipitation assay, squamous epithelial cell, squamous cell carcinoma cell, PMID 24909994
- Sox2 interacts with Ptprz1 (physical association; Ptprz1 dna). chromatin immunoprecipitation assay, squamous epithelial cell, squamous cell carcinoma cell, PMID 24909994
- Sox2 interacts with Scmh1 (physical association; Scmh1 dna). chromatin immunoprecipitation assay, squamous epithelial cell, squamous cell carcinoma cell, PMID 24909994
- Sox2 interacts with St6gal1 (physical association; St6gal1 dna). chromatin immunoprecipitation assay, squamous epithelial cell, squamous cell carcinoma cell, PMID 24909994
- Sox2 interacts with Trp63 (physical association; Trp63 dna). chromatin immunoprecipitation assay, squamous epithelial cell, squamous cell carcinoma cell, PMID 24909994